Lesiczka2024 - Genome-scale Metabolic Model Midichloria mitochondrii (BioModels MODEL2404170001): Fatty acid elongation
Organism: Candidatus Midichloria mitochondrii
1 reaction.
The model assigns no subsystems; reactions are grouped by the KEGG pathway of their KEGG reaction, so a group may be only a fragment of its pathway.

reaction | equation | compartment | EC | gene rule | PMID
ACACT2r: Acetyl-CoA C-acyltransferase (butanoyl-CoA) (r) | Acetyl-CoA + Butanoyl-CoA ⇌ 3-Oxohexanoyl-CoA + CoA | cytosol | 2.3.1.16, 2.3.1.9 | - | -